Effect of l-NAME on the time course of changes in vessel diameter in response to agonists
Elevation of intracellular calcium in smooth muscle causes endothelial cell generation of NO in arterioles. K. A. Dora, et al. Proc Natl Acad Sci U S A. 1997 Jun 10;94(12):6529-6534. PMC21084, F5

(A) Effect of l-NAME on the time course of changes in vessel diameter in response to agonists. ACh (10−4 M, n = 5), PE (10−5 M, n = 5), and KCl (250 mM, n = 5) were pressure-pulse ejected adjacent to a segment of the arteriole for a period of 2 min (▪). l-NAME (10−5 M) was added to the superfusion solution and allowed to equilibrate for 20 min, and had no effect on vessel diameter (Δ Diameter from 64.5 ± 3.4 to 66.8 ± 3.4 μm, n = 15). Without changing the stimulation pipette position, the time course for each agonist was repeated in the presence of l-NAME. Values are means ± SE of paired responses before and after l-NAME. (B) Schematic of the proposed heterocellular Ca2+ diffusion pathway. Increases in smooth muscle [Ca2+]i stimulated by either PE or KCl diffuse radially to underlying endothelial cells through myoendothelial gap junctions. The secondary increase in endothelial cell [Ca2+]i stimulates NO synthase to generate NO and modulate smooth muscle [Ca2+]i and hence contraction. The extent of homocellular Ca2+ diffusion is limited by cell volume and distance.
